Pathway: adenosylcobalamin biosynthesis
Organism: Ruminiclostridium cellulolyticum (strain ATCC 35319 / DSM 5812 / JCM 6584 / H10) (Clostridium cellulolyticum)

Class: Cofactor biosynthesis

Member: Cobalt transport protein CbiM, gene cbiM (Ccel_1266), UniProt B8I0P7
  Location: Cell membrane; Multi-pass membrane protein
  Function: Part of the energy-coupling factor (ECF) transporter complex CbiMNOQ involved in cobalt import.
  Evidence for the pathway: by sequence model
Member: Cobyric acid synthase, gene cobQ (Ccel_1284), UniProt B8I0R5
  Function: Catalyzes amidations at positions B, D, E, and G on adenosylcobyrinic A,C-diamide. NH(2) groups are provided by glutamine, and one molecule of ATP is hydrogenolyzed for each amidation.
  Evidence for the pathway: by sequence model

Sub-pathway: cob(II)yrinate a,c-diamide from sirohydrochlorin (anaerobic route)
Step 6 of 10: Cobalt-precorrin-5B C(1)-methyltransferase, gene cbiD (Ccel_1270), UniProt B8I0Q1, EC 2.1.1.195
  Co-precorrin-5B + S-adenosyl-L-methionine = Co-precorrin-6A + S-adenosyl-L-homocysteine [RHEA:26285]
  Function: Catalyzes the methylation of C-1 in cobalt-precorrin-5B to form cobalt-precorrin-6A.
  Evidence for the pathway: by sequence model
